Organism: Bos taurus
Type: enzyme
General function: Involved in melatonin receptor activity

Associated metabolites
Melatonin

Protein: Melatonin receptor 1A (UniProt B5LED7, BMDBP02000)